# Naphthyl dipeptide
KEGG compound C12062

Properties
* Formula: C25H30N4O2
* Exact mass: 418.2369
* Mol weight: 418.53

Cross-references
* PubChem: 14215
* ChEBI: 29648
* J-GLOBAL: J1.243.637H
